Organism: Homo sapiens

Ligands in cell-cell communication lists:
- D-Glucose: listed by MEBOCOST; metabolite transporter

Receptor: SLC2A12
Protein name: Solute carrier family 2, facilitated glucose transporter member 12